microRNA: hsa-miR-6838-5p
Species: Mus musculus
Database: miRTarBase
Content: experimentally tested microRNA to target interactions; genes are those of the organism named

Weak evidence from HITS-CLIP聽, PMID 24038734 (4):
- Npepps (aminopeptidase puromycin sensitive)
- Cask (calcium/calmodulin dependent serine protein kinase)
- Pdcd1 (programmed cell death 1)
- Dmpk (dystrophia myotonica-protein kinase)
